Pathway figure: Illustration representing the sites of action of different polyphenols in cancer pathway
Paper: Polyphenols as Therapeutics in Respiratory Diseases: Moving from Preclinical Evidence to Potential Clinical Applications. Talha Bin Emran, et al. Int J Biol Sci. 2024;20(8). PMC11186353, F4
Automatic matches of the figure's words to Homo sapiens gene names (unchecked): PLG, TIMP2, RAD51

Caption: Illustration representing the sites of action of different polyphenols in cancer pathway. Activation of oncogene triggers abnormal cell division and finally results in tumor cells followed by metastasis. DNA crosslinking, DNA damage, abnormal p53 activities, and microtubule disruption collectively result in abnormal apoptosis and cell cycle arrest which cause cancer. Different polyphenols probably work on these pathways to prevent cancer. The figure was designed by Biorender.com program (https://biorender.com/, accessed on 20 March 2024)
